MNXR164430: reaction in the MetaNetX namespace

Reaction: 2-cis-(+)-abscisic aldehyde (MNXM1998) + a reduced flavin (MNXM728238) + O2 (MNXM735438) = 2-cis-(+)-abscisate (MNXM725931) + an oxidized flavin (MNXM729100) + H2O (WATER)
Not balanced or not checked.
Compounds:
- 2-cis-(+)-abscisic aldehyde (MNXM1998; chebi:31157), C15H20O3, charge 0, SMILES CC1=CC(=O)CC(C)(C)[C@@]1(O)/C=C/C(C)=C\C=O
- a reduced flavin (MNXM728238; chebi:62787), C12H11N4O2*, charge 0, SMILES [*]N1C2=CC(C)=C(C)C=C2NC2=C1NC(=O)NC2=O
- O2 (MNXM735438; chebi:15379), O2, charge 0, SMILES O=O
- 2-cis-(+)-abscisate (MNXM725931; chebi:37569), C15H19O4, charge -1, SMILES CC1=CC(=O)CC(C)(C)[C@@]1(O)/C=C/C(C)=C\C(=O)[O-]
- an oxidized flavin (MNXM729100; chebi:60531), C12H8N4O2*, charge -1, SMILES [*]N1C2=CC(C)=C(C)C=C2N=C2C(=O)[N-]C(=O)N=C21
- H2O (WATER; mnx:WATER), H2O, charge 0, SMILES [H]O[H]

The same reaction in each source database:
- MetaCyc RXN-19718: (+)-cis-abscisic aldehyde + a reduced [NADPH-hemoprotein reductase] + dioxygen => 2-cis-abscisate + an oxidized [NADPH-hemoprotein reductase] + H2O + H+
